Automatic matches of the figure's words to Homo sapiens gene names (unchecked): LDLR, EGFR, CD81, RHO, CLDN1

Caption: Hepatitis C virus life cycle. Hepatitis C virus entry is facilitated by a variety of receptors and signaling pathways (described in[]). Upon viral entry, the positive sense RNA genome is released into the cytoplasm from endosomal acidification. The viral RNA undergoes replication and translation at the rough endoplasmic reticulum to produce a single polyprotein chain at the endoplasmic reticulum membrane that is cleaved by viral and host proteases into 10 different viral proteins (structural and non-structural). The virus particles are assembled on lipid droplets and associate with very-low-density lipoproteins which mature at the Golgi apparatus and are released via the secretory pathway. HSPG: Heparin sulfate proteoglycan receptor; LD: Lipid droplets; VLDL: Very-low-density lipoproteins.
Paper: Molecular mechanisms of viral hepatitis induced hepatocellular carcinoma. Simmone D'souza, et al. World J Gastroenterol. 2020 Oct 14;26(38):5759-5783. PMC7579760, F3
Pathway figure: Hepatitis C virus life cycle
